Pathway: S-adenosyl-L-methionine biosynthesis
Organism: Streptococcus pneumoniae (strain P1031)

Class: Amino-acid biosynthesis

Sub-pathway: S-adenosyl-L-methionine from L-methionine
Step 1 of 1: S-adenosylmethionine synthase, gene metK (SPP_0772), UniProt C1CJL0, EC 2.5.1.6
  L-methionine + ATP + H2O = S-adenosyl-L-methionine + phosphate + diphosphate [RHEA:21080]
  Cofactors: Mg(2+), K(+)
  Location: Cytoplasm
  Function: Catalyzes the formation of S-adenosylmethionine (AdoMet) from methionine and ATP. The overall synthetic reaction is composed of two sequential steps, AdoMet formation and the subsequent tripolyphosphate hydrolysis which occurs prior to release of AdoMet from the enzyme.
  Evidence for the pathway: by sequence model
